Curated chemical-gene interactions, Comparative Toxicogenomics Database
Organism: Haemonchus contortus

Interactions in context:
- TUBB gene mutant form results in decreased susceptibility to the compound (PMID 17101226)
- TUBB protein affects the susceptibility to the compound (PMID 18241994)

Compound: Benzimidazoles (MeSH D001562)
